FZD3 (Homo sapiens): relations recorded in Comparative Toxicogenomics Database
Gene-to-gene relations here were derived automatically, often by joining two papers through a shared chemical. They need not mean that one gene acts on the other.

FZD3 has its expression controlled by NOG [PMID 27188386].
FZD3 is affected by 4,4'-sulfonyldiphenol [PMID 31601247]; Arsenic [PMID 25304211]; Glyphosate [PMID 31295307]; N(alpha)-methyl-L-tryptophan [PMID 31054353]; Silver [PMID 26551752]; acrolein [PMID 32699268]; adenosine [PMID 34070360]; aflatoxin B1 [PMID 20106945, 27153756]; aflatoxin M1 [PMID 30928695]; all-trans-retinoic acid [PMID 21934132, 33167477]; alpha-pinene [PMID 32699268]; bisphenol A [PMID 31601247]; carbamazepine [PMID 24752500]; clorgyline [PMID 19691856]; copper(II) sulfate [PMID 19549813]; cordycepin [PMID 34070360]; cyclosporin A [PMID 25562108]; diclofenac [PMID 24752500]; dorsomorphin [PMID 27188386]; entinostat [PMID 26272509, 27188386]; genistein [PMID 18847459]; lithium chloride [PMID 20069066]; methotrexate [PMID 24449571]; methylarsonous acid [PMID 23487506]; methylmercury chloride [PMID 28001369].
FZD3 is affected by nickel sulfate [PMID 22714537]; ozone [PMID 32699268]; panobinostat [PMID 26272509, 27188386]; phenylmercury acetate [PMID 26272509, 27188386]; rotenone [PMID 29955902]; silver molecular entity [PMID 29703973]; temozolomide [PMID 31758290]; trichostatin A [PMID 22723015, 26272509, 27188386]; valproic acid [PMID 23179753, 24383497, 25192806, 26272509, 27188386, 28001369 and 2 more]; volatile organic compound [PMID 32699268].